Pathway figure: Interaction between reprogramming to pluripotency and tumorigenesis
Paper: Potential application of cell reprogramming techniques for cancer research. Shigeo Saito, et al. Cell Mol Life Sci. 2019;76(1):45-65. PMC6326983, Fig. 1
Possible Homo sapiens genes, matched automatically to the figure's text: HRAS, JDP2, YY1, BMI1, EZH2, NANOG, KLF4, IGFBP3, HIF1A

Caption: Schematic model of the interaction between reprogramming to pluripotency and tumorigenesis. The reprogramming of somatic cells to pluripotency is performed by overexpressing reprogramming factors (such as OCT4, KLF4, SOX2, c-MYC, NANOG, and miRNAs) and inhibiting tumor suppressor genes (such as those encoding p14ARF, p16Ink4a, p21Cip1, and p53), to reset their fate toward a state of pluripotency, which is a dedifferentiation process that resembles tumor development. Patient-specific or healthy iPSCs are used in cell-based therapy after inducing differentiation to appropriate types of cells, for transplantation into patients. For example, iPCCs were derived by introducing OSKM factors and knocking down vector shTP53 in tumor cells in a manner similar to that described in iPSC protocols. The teratomas that are formed after the transfer of iPCCs to SCID mice are then dissected out, and isolated cells can form putative CSC-like phenotypes. The various malignancy characteristics observed in iPCCs seem to depend on differences in tumor cell types. In contrast, CSCs can be derived by an OCT4-mediated dedifferentiation process in tumor progression, even in somatic cells, via the stable expression of telomerase, the H-Ras V12 mutant, and inhibition of the p53 and retinoblastoma protein (pRB) pathways. CSCs can also be derived directly from tumor cells via the overexpression of OCT4, NANOG, KLF4, and IGFBP3, in a dedifferentiating manner. Putative CSCs and iPCCs are expected to be used in studies of drug screening or cancer-initiation mechanisms in the field of human cancer therapeutics. Hypoxia enhances the reprogramming of somatic cells, and HIFs directly regulate the factors that are needed for self-renewal and multipotency in cancer cells and CSCs. Furthermore, hypoxia increases the production of ROS, which promote cell development and EMT in CSCs via the TGF-β signaling pathway and drive CSCs to produce VEGF, which induces angiogenesis
